Target: RASA4
Organism: Homo sapiens
Identifier: O43374
Protein name: Ras GTPase-activating protein 4

Regulation collected from pathway and interaction resources:
- ERBB3 (Receptor tyrosine-protein kinase erbB-3) acts on RASA4 [HPRD, PhosphoPoint, SPIKE; PMID 16169070]
- AR (Androgen receptor) regulates transcription of RASA4 [HTRIdb; PMID 20610535]
- Binding partners, no direction known: APMAP [HPRD, SPIKE; PMID 16169070]; CRAMP1 [HPRD, SPIKE; PMID 16169070]; JPT2 [HPRD, SPIKE; PMID 16169070]; OVGP1 [HPRD, SPIKE; PMID 16169070]

Intercellular roles and location: intracellular, plasma membrane, transmembrane